# coiled-coil-helix-coiled-coil-helix domain-containing protein 2
KEGG ortholog K22758
Symbol: CHCHD2

Pathways:
- Integrated stress response (ISR) signaling pathway (map04156)

Diseases:
- Parkinson disease (H00057)

Functional classification:
- KEGG Orthology (KO) > Brite Hierarchies > Protein families: genetic information processing > Transcription factors
- Transcription factors > Eukaryotic type > Other transcription factors > Others

Genes in model organisms:
- Homo sapiens (human): CHCHD2
- Mus musculus (house mouse): Gm4995, Chchd2
- Drosophila melanogaster (fruit fly): Chchd2
- Caenorhabditis elegans (nematode): har-1
- Saccharomyces cerevisiae (budding yeast): MIX17
- Rattus norvegicus (rat): Chchd2, Chchd2l3
- Danio rerio (zebrafish): chchd2

References:
- Aras S et al. Oxygen-dependent expression of cytochrome c oxidase subunit 4-2 gene expression is mediated by transcription factors RBPJ, CXXC5 and CHCHD2. Nucleic Acids Res 41:2255-66 (2013) doi:10.1093/nar/gks1454
